RHEA:88183: (R)-2-methylbutan-1-ol + NAD(+) = (2R)-2-methylbutanal + NADH + H(+)

Left side:
- (R)-2-methylbutan-1-ol: CHEBI:50624; formula C5H12O, charge 0
- NAD(+) [NAD(1−)]: CHEBI:57540; formula C21H26N7O14P2, charge -1; SMILES NC(=O)c1ccc[n+]([C@@H]2O[C@H](COP(=O)([O-])OP(=O)([O-])OC[C@H]3O[C@@H](n4cnc5c(N)ncnc54)[C@H](O)[C@@H]3O)[C@@H](O)[C@H]2O)c1
Right side:
- (2R)-2-methylbutanal [(R)-2-methylbutanal]: CHEBI:760557; formula C5H10O, charge 0
- NADH [NADH(2−)]: CHEBI:57945; formula C21H27N7O14P2, charge -2; SMILES NC(=O)C1=CN([C@@H]2O[C@H](COP(=O)([O-])OP(=O)([O-])OC[C@H]3O[C@@H](n4cnc5c(N)ncnc54)[C@H](O)[C@@H]3O)[C@@H](O)[C@H]2O)C=CC1
- H(+) [hydron]: CHEBI:15378; formula H, charge 1; SMILES [H+]
Status: approved, chemically balanced.
Specific form of: a primary alcohol + NAD(+) = an aldehyde + NADH + H(+) (RHEA:10736)

Literature: PMID:1618764
